CPD-20517 (cpd36610) in ModelSEED biochemistry

formula C15H16N2O10PR2S2, charge -1; SMILES *[NH2+][C@@H](CSC(=O)c1cc(C(=O)[S-])c[n+]([C@@H]2O[C@H](COP(=O)([O-])[O-])[C@@H](O)[C@H]2O)c1)C(*)=O

Synonyms: a [LarE]-S-[1-(5-O-phosphono-beta-D-ribofuranosyl)-5-(sulfanylcarbonyl)pyridin-1-ium-3-carbonyl]-L-cysteine

MetaCyc CPD-20517

Formed in:
- L-Cysteine-Desulfurases + 1-(5-O-phospho-beta-D-ribofuranosyl)-5-(sulfanylcarbonyl)pyridin-1-ium-3-carbonyl adenylate <=> AMP + H+ + CPD-20517 (rxn47390)
Consumed in:
- CPD-20517 <=> 2 H+ + Thyroglobulin-aminoacrylates + P2TMN (rxn45816)